itaconate CoA-transferase
KEGG ortholog K18288
Symbol: ict-Y
EC: 2.8.3.-

Reactions catalysed
- Succinyl-CoA + Itaconate <=> Succinate + Itaconyl-CoA (R02407)
- Acetyl-CoA + Itaconate <=> Acetate + Itaconyl-CoA (R10600)

Pathways
- C5-Branched dibasic acid metabolism (map00660)
- Metabolic pathways (map01100)

Cross-references
- COG: COG0427
- GO: 0047370

References
- Sasikaran J et al. Bacterial itaconate degradation promotes pathogenicity. Nat Chem Biol 10:371-7 (2014) PMID:24657929
